Caption: Metabolic pathways for the synthesis of the biogenic amines Tyramine, Octopamine, L-DOPA, and Dopamine. The figure shows the CAS-IDs of the molecules along with the EC numbers of the enzymes involved in the biosynthetic pathway.
Paper: The Role of Biogenic Amines in Social Insects: With a Special Focus on Ants. Francesca Barbero, et al. Insects. 2023 Apr;14(4). PMC10142254, F1
Pathway figure: Metabolic pathways for the synthesis of the biogenic amines Tyramine, Octopamine, L-DOPA, and Dopamine
